Type: metabolite

Targets:
1. α2B-adrenoceptor [ADRA2B] (agonist, partial agonist; pKi 5.2-6.2; human; PMID 9605427)
2. α2C-adrenoceptor [ADRA2C] (agonist, full agonist; pKi 5.8-6.2; human; PMID 9605427)

Ligand: (±)-adrenaline